PHKG2 (phosphorylase kinase catalytic subunit gamma 2)
Homo sapiens, PhosphoSitePlus kinase-substrate dataset

Notation: residue and position, then seven residues on each side, with modifiable residues in lower case

Substrates (1):
- SIK3 (SIK family kinase 3): S551 GPLGRRAsDGGANIQ (in vitro, mouse kinase); T469 YLSMRRHtVGVADPR (in vitro, mouse kinase)
